A drug

[Properties]
* Formula: C29H31NO2. HCl
* Exact mass: 461.2122
* Mol weight: 462.02

[Efficacy]
* Antineoplastic, Selective estrogen receptor modulator (SERM)

[Class]
* Antineoplastic
* DG01585 Estrogen receptor antagonist
* DG01620 Tamoxifene-type antineoplastic
* Hormonal agent
* DG01619 Estrogen receptor antagonist/modulator

This drug is Nafoxidine hydrochloride (USAN).
KEGG drug D05106

[Comment]
* non-steroidal estrogen
